glycerol-3-phosphate shuttle

Organisms with evidence: Chlamydomonas reinhardtii, Arabidopsis thaliana
Source: PlantCyc 17.0

Identifier: PWY-6118
Pathway class: Generation of Precursor Metabolites and Energy
Linked pathways: glycerone phosphate -> glycolysis I (from glucose 6-phosphate)
Expected taxonomic range: Eukaryota
References: PMID 2719977, 18599644, 16415206, 16661409

Summary:
The rates of oxidation and reduction of NAD and NADH must be balanced for the continuation of both catabolism and anabolism. NADH, produced in the cytosol during glycolysis, need to be oxidized to NAD+. The net NADH oxidation process in the cell occurs primarily via mitochondrial respiration. However, NADH cannot traverse the inner mitochondrial membrane [PMID 16661409]. Therefore, cytosolic reducing equivalents must be transferred to the mitochondria through metabolite shuttles that operate between the two compartments. One such shuttle is the glycerol-3-phosphate shuttle (G3P shuttle). This shuttle involves the combined actions of a cytoplasmic glycerol-3-phosphate dehydrogenase (NAD+) (EC 1.1.1.8) and a FAD-dependent mitochondrial glycerol-3-phosphate dehydrogenase (EC 1.1.5.3). The cytosolic enzyme consumes NADH during the conversion of dihydroxyacetone phosphate to sn-glycerol-3-phosphate, which can pass through the permeable mitochondrial outer membrane. sn-glycerol-3-phosphate is then reoxidized to dihydroxyacetone phosphate at the outer surface of the inner mitochondrial membrane by the mitochondrial FAD-dependent enzyme, which donates the electrons to the mitochondrial quinone pool. The dihydroxyacetone phosphate is subsequently channeled back to the cytosol. The shuttle operates in yeast, animals and plants [PMID 16415206].

Reactions in order:
1. glycerone phosphate + NADH + H+ => sn-glycerol 3-phosphate + NAD+ (EC 1.1.1.8; 1.1.1.8-RXN)
   enzyme: glycerol-3-phosphate dehydrogenase (NAD+) [Arabidopsis thaliana], encoded by GPDHp (AT5G40610); located in chloroplast. Note: GPDHp is one of the plastidic glycerol-3-phosphate dehydrogenases found in Arabidopsis thaliana. Its enzyme activity was confirmed through complementation of the gpsA mutant from E.coli and from in vitro enzymatic analyses. The N-terminal 55 amino acids of this protein were sufficient to direct a GFP fusion protein to the chloroplasts in mesophyll protoplasts.
   enzyme: glycerol-3-phosphate dehydrogenase (NAD+) [Arabidopsis thaliana], encoded by SFD1 (AT2G40690); located in chloroplast membrane
   enzyme: glycerol-3-phosphate dehydrogenase (NAD+) [Arabidopsis thaliana], encoded by AT2G41540; evidence: PMID 16415206. Note: A glycerol-3-P dehydrogenase (GPDH) cDNA was cloned from Arabidopsis in a complementation screening using an E. coli GPDH mutant. The cDNA was found to be encoded by At2G41540. T-DNA insertion mutants in this Arabidopsis gene (At2G41540, GPDHc1) was subsequently identified and characterized. Total cellular NAD-dependent GPDH activity was found reduced in the mutants, whereas no reduction of the enzyme activity was detected in any other subcellular compartments, indicating a cytosolic localization of the enzyme. Since the NAD-dependent GPDH reaction consumes NADH and regenerates NAD+, At2G41540 mutants, with the corresponding enzymatic activity blocked, exhibited increased NADH/NAD+ ratios compared with wild type plants, indicating a clear role of the NAD-dependent GPDH in maintaining cellular NADH/NAD+ homeostasis.
   enzyme: glycerol-3-phosphate dehydrogenase (NAD-dependent) [Arabidopsis thaliana], encoded by AT2G41540; evidence: PMID 16415206. Note: A glycerol-3-P dehydrogenase (GPDH) cDNA was cloned from Arabidopsis in a complementation screening using an E. coli GPDH mutant. The cDNA was found to be encoded by At2G41540. T-DNA insertion mutants in this Arabidopsis gene (At2G41540, GPDHc1) was subsequently identified and characterized. Total cellular NAD-dependent GPDH activity was found reduced in the mutants, whereas no reduction of the enzyme activity was detected in any other subcellular compartments, indicating a cytosolic localization of the enzyme. Since the NAD-dependent GPDH reaction consumes NADH and regenerates NAD+, At2G41540 mutants, with the corresponding enzymatic activity blocked, exhibited increased NADH/NAD+ ratios compared with wild type plants, indicating a clear role of the NAD-dependent GPDH in maintaining cellular NADH/NAD+ homeostasis.
   follows step 2
2. an electron-transfer quinone + sn-glycerol 3-phosphate [in] => an electron-transfer quinol + glycerone phosphate [in] (EC 1.1.5.3; RXN-15745)
   no enzyme is linked to this step in the database

Genes (3): GPDHp, SFD1, AT2G41540
